MNXR183665: mesobiliverdin:ferredoxin oxidoreductase

Reaction: mesobiliverdin + 2 Oxidized-ferredoxins = 2 H(+) + biliverdin IXalpha + 2 Reduced-ferredoxins
Mass and charge balanced.
Compounds:
- mesobiliverdin (MNXM1100811; metacycM:CPD-17227), C33H34N4O6, charge -2, SMILES C=CC1=C(C)C(=O)N/C1=C\C1=C(C)C(CCC(=O)[O-])=C(/C=C2\N=C(/C=C3\NC(=O)C(CC)=C3C)C(C)=C2CCC(=O)[O-])N1
- Oxidized-ferredoxins (MNXM588581; seedM:cpd27757), Fe2S2*8, charge 6, SMILES [*][*][Fe+3]1([*][*])S[Fe+3]([*][*])([*][*])S1
- H(+) (MNXM1; mnx:PROTON), H, charge 1, SMILES [H+]
- biliverdin IXalpha (MNXM416; chebi:57991), C33H32N4O6, charge -2, SMILES C=CC1=C(C)/C(=C/C2=N/C(=C\C3=C(CCC(=O)[O-])C(C)=C(/C=C4\NC(=O)C(C)=C4C=C)N3)C(CCC(=O)[O-])=C2C)NC1=O
- Reduced-ferredoxins (MNXM681091; seedM:cpd28082), Fe2S2*8, charge 5, SMILES [*][*][Fe+2]1([*][*])S[Fe+3]([*][*])([*][*])S1
EC numbers: 1.3.7.-

The same reaction in each source database:
- ModelSEED rxn40783 (mesobiliverdin:ferredoxin oxidoreductase): 2 Oxidized-ferredoxins + mesobiliverdin = 2 H+ + Biliverdin + 2 Reduced-ferredoxins
